Organism: Saccharomyces cerevisiae S288C
Assembly: Heterodimer

Components:
MSH2 (DNA mismatch repair protein MSH2, UniProt P25847), 1 copy
MSH6 (DNA mismatch repair protein MSH6, UniProt Q03834), 1 copy

Evidence: physical interaction evidence used in manual assertion (ECO:0000353); intact:EBI-1368909
References: PMID 10915870, PMID 10347163, PMID 17592146

Complex: DNA mismatch repair MutSalpha complex
Complex Portal accession: CPX-1037
Also called: MSH2-MSH6 complex

Mismatch repair complex, involved in the recognition and repair of base-base and small insertion/deletion mismatches that appear as a consequence of DNA polymerase errors during DNA synthesis. The complex is most effective at repairing mismatches on the lagging strand of replication. Binding to a mismatched DNA which can bend, leads to stable association of MSH2 with DNA, inhibition of its ATP activity and formation of ATP-bound MSH2-MSH6 sliding clamps. When MSH6 is bound to mismatched DNA and MSH2 to ATP, the complex can recruit MutLalpha and initiate the repair process. Binding of MSH2-MSH6 to a mismatch and provides a recognition signal for interactions with repair proteins that are involved in subsequent steps.

Gene Ontology: mismatched DNA binding (GO:0030983); MutSalpha complex (GO:0032301); ATP binding (GO:0005524); ATPase activity (GO:0016887); mismatch repair (GO:0006298)